Protein: Klf4 (Kruppel-like transcription factor 4 (gut))
Species: Mus musculus
Database: PhosphoSitePlus regulatory sites
Protein type: C2H2-type zinc finger protein; DNA-binding; Transcription factor
UniProt: Q60793

Modified sites with a known effect (3):
- S132 phosphorylation: ASASSSSsPASSGPA | function: protein degradation; molecular association, regulation; ubiquitination; intracellular localization | process: cell differentiation, induced; transcription, inhibited | protein binding: Exportin-1 (induced); ERK2 (induced); FBW1B (induced) | note: nuclear export; dephosphorylation causes nuclear localization and hence stability;  Nanog and Klf4 transcription inhibited | PMID 22307056; 29526737; 31221664
- K275 sumoylation: PRMCPKIkQEAVPSC | process: cell growth, inhibited; transcription, induced | PMID 20584900
- R396 dimethylation: RRSWPRKrTATHTCD | process: transcription, inhibited | note: restrain the PrE commitment in mouse blastocysts | PMID 35137179
